Reaction: (+)-aristolochene = PR-toxin
Not balanced or not checked.
Compounds:
- (+)-aristolochene (MNXM1364453; chebi:43445), C15H24, charge 0, SMILES C=C(C)[C@H]1CC=C2CCC[C@H](C)[C@@]2(C)C1
- PR-toxin (MNXM740219; metacycM:CPD-13303), C17H20O6, charge 0, SMILES CC(=O)OC1[C@H]2O[C@H]2C2=CC(=O)[C@]3(C[C@]2(C)[C@H]1C)O[C@]3(C)C=O

The same reaction in each source database:
- ModelSEED: Aristolochene = PR Toxin

Names: R03798

Source identifiers: ModelSEED rxn02692
MetaNetX MNXR148362
